Organism: Homo sapiens

Subunits:
Gamma-secretase subunit APH-1A (APH1A, UniProt Q96BI3). Essential subunit of the gamma-secretase complex, an endoprotease complex that catalyzes the intramembrane cleavage of integral proteins such as Notch receptors and APP (beta-amyloid precursor protein). It probably represents a stabilizing cofactor for the presenilin homodimer that promotes the formation of a stable complex.
Nicastrin (NCSTN, UniProt Q92542). Essential subunit of the gamma-secretase complex, an endoprotease complex that catalyzes the intramembrane cleavage of integral membrane proteins such as Notch receptors and APP (beta-amyloid precursor protein). It probably represents a stabilizing cofactor required for the assembly of the gamma-secretase complex.
Presenilin-1 (PSEN1, UniProt P49768), EC 3.4.23.-. Probable catalytic subunit of the gamma-secretase complex, an endoprotease complex that catalyzes the intramembrane cleavage of integral membrane proteins such as Notch receptors and APP (beta-amyloid precursor protein). Requires the other members of the gamma-secretase complex to have a protease activity. May play a role in intracellular signaling and gene expression or in linking chromatin to the nuclear membrane. Stimulates cell-cell adhesion though its association with the E-cadherin/catenin complex. Under conditions of apoptosis or calcium influx, cleaves E-cadherin promoting the disassembly of the E-cadherin/catenin complex and increasing the pool of cytoplasmic beta-catenin, thus negatively regulating Wnt signaling. May also play a role in hematopoiesis

Enzyme or complex: APH1A-PSEN1-NCSTN complex